TGF-Beta-induced fibrosis signaling pathway
DHEA-induced ovarian hyperfibrosis is mediated by TGF-β signaling pathway. Daojuan Wang, et al. J Ovarian Res. 2018;11:6. PMC5763573, Fig. 6

TGF-β-induced fibrosis signaling pathway

Automatic matches of the figure's words to Homo sapiens gene names (unchecked): SMAD2, SMAD3, SMAD4, MMP9, MMP2
